HIS6 (SGD:S000001282)
GO-CAM causal activity model. Organism: Saccharomyces cerevisiae S288C.

Annotated activities:
- HIS6 has 1-(5-phosphoribosyl)-5-[(5-phosphoribosylamino)methylideneamino]imidazole-4-carboxamide isomerase activity [genetic interaction: PMID 9332345]
- HIS6 acts in L-histidine biosynthetic process [genetic interaction: PMID 9332345]
Other statements:
- HIS6 (located in cytoplasm) [high throughput direct assay: PMID 14562095]
- HIS6 (located in nucleus) [high throughput direct assay: PMID 14562095]